regulation of cerebral angiogenesis enabled by rnf213a (D. rerio)
Organism: Danio rerio
Type: Gene Ontology causal activity model
Gene products: rnf213a

Activities:
1. activity of rnf213a [mutant phenotype: PMID 32248732]
   is causally upstream of or within regulation of angiogenesis [mutant phenotype: PMID 32248732]
Other statements:
- molecular_function
- regulation of angiogenesis
- rnf213a